# hsa-miR-1285-5p

Organism: Homo sapiens
Source: miRTarBase
Content: experimentally tested microRNA to target interactions; genes are those of the organism named

Weak evidence from HITS-CLIP, PMID 19536157 (6):
- TIGAR (TP53 induced glycolysis regulatory phosphatase)
- CLDN1 (claudin 1)
- CKAP2L (cytoskeleton associated protein 2L)
- MCM8 (minichromosome maintenance 8 homologous recombination repair factor)
- TMLHE (trimethyllysine hydroxylase, epsilon)
- PANK2 (pantothenate kinase 2)

Weak evidence from HITS-CLIP, PMID 21572407 (1):
CNTNAP5

Weak evidence from HITS-CLIP, PMID 23313552 (7):
CNNM3, IER3IP1, PLAC8, RPL37A, SOD2, TM4SF1, ZNF451

Weak evidence from HITS-CLIP, PMID 23824327 (13):
- AGTPBP1 (ATP/GTP binding carboxypeptidase 1)
- CYB5D1 (cytochrome b5 domain containing 1)
- ERVMER34-1 (endogenous retrovirus group MER34 member 1, envelope)
- HOXB5 (homeobox B5)
- LRAT (lecithin retinol acyltransferase)
- MEAF6 (MYST/Esa1 associated factor 6)
- NLK (nemo like kinase)
- PPP4R2 (protein phosphatase 4 regulatory subunit 2)
- RPAP2 (RNA polymerase II associated protein 2)
- SF3A1 (splicing factor 3a subunit 1)
- SPAST (spastin)
- ZNF324B (zinc finger protein 324B)
- ZNF8 (zinc finger protein 8)

Weak evidence from HITS-CLIP, PMID 27418678 (6):
SNAP47, ZNF551, REEP5, FEM1A, SYAP1, VSTM4

Weak evidence from PAR-CLIP, PMID 20371350 (6):
- CCDC14 (coiled-coil domain containing 14)
- RCBTB1 (RCC1 and BTB domain containing protein 1)
- SEC23B (SEC23 homolog B, COPII component)
- SHC3 (SHC adaptor protein 3)
- G3BP1 (G3BP stress granule assembly factor 1)
- PTPN14 (protein tyrosine phosphatase non-receptor type 14)

Weak evidence from PAR-CLIP, PMID 21572407 (4):
- DYNC1LI2 (dynein cytoplasmic 1 light intermediate chain 2)
- FRS2 (fibroblast growth factor receptor substrate 2)
- OSBP2 (oxysterol binding protein 2)
- TMEM81 (transmembrane protein 81)

Weak evidence from PAR-CLIP, PMID 22012620 (7):
ASB3, MCM4, KLF2, RAB32, GPR75-ASB3, SHISA9, PGAP4

Weak evidence from PAR-CLIP, PMID 22100165 (1):
- ZNF256 (zinc finger protein 256)

Weak evidence from PAR-CLIP, PMID 22291592 (1):
- GTF2H5 (general transcription factor IIH subunit 5)

Weak evidence from PAR-CLIP, PMID 23446348 (2):
- KPNA4 (karyopherin subunit alpha 4)
- ZER1 (zyg-11 related cell cycle regulator)

Weak evidence from PAR-CLIP, PMID 23592263 (4):
- INTS2 (integrator complex subunit 2)
- NACC1 (nucleus accumbens associated 1)
- UBXN7 (UBX domain protein 7)
- ZDHHC20 (zDHHC palmitoyltransferase 20)

Weak evidence from PAR-CLIP, PMID 24398324 (2):
KIAA1191, RBM12B

Weak evidence from PAR-CLIP, PMID 26701625 (1):
GAS6

Weak evidence from PAR-CLIP, PMID 27292025 (5):
ISCU, RCAN1, ABCF3, HOXA11, BORCS7
